Caption: Solid arrows show the used pathways and their directions. Dashed arrows show available but not used pathways. Arrow size represents predicted flux though the pathways. Enzymes in this pathway: (1) glucose 1-dehydrogenase, (2) gluconolactonase, (3) gluconate dehydratase (4) 2-dehydro-3-deoxygluconokinase, (5) 2-dehydro-3-deoxy-phosphogluconate aldolase, (6) glyceraldehyde-3-phosphate dehydrogenase, (7) phosphoglycerate mutase, (8) phosphopyruvate hydratase, (9) pyruvate kinase, (10) pyruvate synthase, (11) citrate (Si)-synthase, (12) aconitate hydratase, (13) isocitrate dehydrogenase, (14) 2-oxoglutarate synthase, (15) succinate-CoA ligase, (16) succinate dehydrogenase, (17) fumarate hydratase, (18) malate dehydrogenase, (19) glucose 1-dehydrogenase, (20) galactonate dehydratase, (21) 2-keto-3-deoxygluconate aldolase, (22) aldehyde dehydrogenase, (23) glycerate kinase, (24) malate dehydrogenase, (25) phosphoenolpyruvate carboxykinase (GTP), (26) phosphoenolpyruvate carboxylase, (27) pyruvate carboxylase, (28) triose-phosphate isomerase, (29) fructose-bisphosphate aldolase, (30) fructose-bisphosphatase, (31) glucose-6-phosphate isomerase, (32) beta-phosphoglucomutase, (33) glucose-1-phosphate adenylyltransferase, (34) starch synthase, (35) glucan 1,4-alpha-glucosidase, (36) 6-phospho-3-hexuloisomerase, (37) 3-hexulose-6-phosphate synthase, (38) ribose-5-phosphate isomerase, (39) ribose-phosphate diphosphokinase, (40) transketolase, (41) transketolase, (42) sulfite reductase, (43) phosphoadenylyl-sulfate reductase, (44) sulfate adenylyltransferase, (45) adenylyl-sulfate kinase, (46) 3′(2′),5′-bisphosphate nucleotidase, (47) phosphoglycerate kinase, (48) glyceraldehyde-3-phosphate dehydrogenase.
Paper: Genome-Scale Reconstruction and Analysis of the Metabolic Network in the Hyperthermophilic Archaeon Sulfolobus Solfataricus. Thomas Ulas, et al. PLoS One. 2012;7(8):e43401. PMC3432047, F2
Pathway figure: Genome-Scale Reconstruction and Analysis of the Metabolic Network in the Hyperthermophilic Archaeon Sulfolobus Solfataricus
